Regulon: TEC1 regulon (part 2 of 3)
Species: Saccharomyces cerevisiae S288c
Database: YEASTRACT+
Systematic name: YBR083W
Product: Tec1p
Targets: 5570 genes: 524 with DNA binding evidence, 5505 with expression evidence, 460 with both
Sign: positive means that the factor raises the gene's expression

APC5, YOR263C, DSE3, HUA2, MPD1, MUM3, BUD7, YOR300W, SPS4, SFG1, LDB19, SCD5, YOR333C, MRS2, YOR345C, REV1, PYK2, YOR366W, RAD17, NDD1, YOR379C, FRE5, YOR385W, PHR1, FDH1,
YOR389W, PAU21, PAU22, ERR2, FEX2, YPL278C, YPL277C, ACM1, YPL264C, CLN2, VIK1, RBD2, CIN2, HSP82, NSL1, PCL8, PGC1, CSM4, DDC1, MIY2, NAB3, GUP2, YPL182C, PPQ1, MRX4,
ATG29, SET6, SVS1, ATG5, PXA1, KES1, FRK1, TBF1, HHO1, MEI5, DBP1, YPL114W, CAR1, FMP30, RLM1, BRO1, YPL080C, UBP16, BTS1, HTC1, MFM1, LGE1, VPS16, YPL035C, ECM23,
CIP1, TFC8, HAL1, REC8, MRX21, YPR014C, SDD4, CCL1, ATH1, YPR027C, YOP1, SRO7, PUF2, MCM16, TFB4, YPR077C, YPR078C, VPS69, NVJ2, YPR092W, DBF20, CLB2, CLB5, THI22, PIN3,
CUR1, NUT2, CSA1, SEC23, DPM1, SGE1, FLC2, GEM1, SPC72, PRP45, MYO4, LTE1, PMT2, MDM10, ERP2, YAL004W, ERP1, RFA1, SEN34, CDC15, DFP1, UIP3, DFP2, YAR030C, YAR047C,
FLO1, YAR053W, YAR061W, YAR064W, YAR070C, PKC1, YBL100C, BRN1, YBL096C, YBL094C, BOI1, YBL073W, YBL071C, AST1, KIP1, YBL062W, YEL1, SAS3, PIN4, PSY4, POL12, RFT1, APN2, FUS3, LAA2,
ALK2, HIR1, HTB2, COQ1, GPI18, RCR1, UGA2, YBR013C, CPP1, KAP104, CDS1, CSG2, CHS2, FIG1, FAT1, CST26, TCM62, YBR053C, MRX18, ORC2, BAP2, YBR071W, PFF1, SLM4, ECM33,
TEC1, MIS1, IST2, POL30, KHA1, SRS2, GWT1, SIP4, EXO70, IML2, ARP4, SCP160, NET1, JEM1, UTP18, YJL068C, MPM1, NUP82, YHC3, BIT61, IKS1, ZAP1, TIM54, UBX6, RTT101,
AIM22, GYP6, NSP1, NUP192, IRC18, SNX4, KAR2, HCA4, YJL032W, MAD2, YLL017W, FDH2, YAR009C, CSH1, YAR010C

Microarray analysis - wt vs TF mutant (indirect evidence; Madhani 1999, PMID 10535956). Strain S288c. Condition: Pseudohyphal growth conditions (4h of growth in yeast nitrogen base containing 50 μM ammonium sulfate). Genes positively regulated (254):
FLO9, RXT2, YBR116C, CBP6, TFC1, HSL7, AMN1, HPC2, YBR232C, GPX2, SPO23, MRC1, YCL041C, DCC1, CWH36, LDB16, SAT4, ADY2, SYP1, RRT12, CTR86, CDC39, ASF2, UFD2, DHH1,
NOP14, PHO2, YDL096C, PMT5, UBX3, YDL068W, PEX19, MBP1, MTF2, PRP9, MRX9, YDL011C, DOA4, STN1, DNF2, ARP10, MRPL1, APC4, VPS61, CTH1, STB3, CSN9, UPS3, SLY1, HST4,
NUP42, REF2, VPS64, SPC19, UME6, MSS4, MFB1, SIR4, YDR249C, YDR250C, GCN2, INM2, RTT103, UBX5, ARO10, SAC7, ARO80, THI74, YDR445C, HEH2, SDC1, UGO1, VPS52, VPS3, API2,
SDD1, MAK10, MTC7, YEL023C, EDC3, VAB2, PRP22, MIG3, YEN1, ACA1, SHC1, SSA4, PET122, DMC1, YER181C, AAD6, MIL1, CAK1, SAD1, YFH7, CMK1, ULI1, ERJ5, KEG1, CNN1,
DOC1, TOS3, YGL149W, SNT2, CWC23, YGL108C, DUO1, OCH1, ALK1, ATE1, PMC1, PEX31, PRP18, YGR025W, MSP1, BUD9, NQM1, MDR1, YGR114C, SPT6, COG2, SNG1, CCH1, GCN5, TAF1,
ECM29, YLF2, GIC1, TRA1, BIG1, DMA1, YHR125W, SPS100, LIN1, YHR217C, MLP2, YIL141W, TMA108, SDS3, SEC6, VHR1, YIL054W, AGE2, CST6, HIS6, MPH1, DSN1, YJL220W, HXT9, IMA5,
YJL195C, IRC9, YJL028W, YJL009W, YJL007C, KCH1, ACF4, VPS25, HXT16, YKL169C, YKL147C, YKL131W, YKL118W, ABF1, MTC2, YKL083W, OAR1, PTR2, SIR1, HSU1, AFB1, YLR161W, HRD3, ECM22, EST1,
LIP2, REC102, YLR349W, SMC6, VAC14, SFP1, UTP21, YLR415C, ATG17, FPR4, YML133C, BUL2, WAR1, CDC5, STB2, ISF1, ATP25, YKU80, SPG4, REC114, INP2, DDR48, PAI3, GAD1, TDA1,
UBP15, PIK1, YNL195C, YNL165W, YNL105W, COG5, ATO2, YNR014W, PAU20, GAS4, HMI1, YOL079W, RIB2, YOL035C, LAG2, HRD1, CYT1, AZF1, NFI1, MTR10, MGM1, RFC1, YOR268C, YOR277C, HEM4,
YOR282W, YOR392W, YIG1, HOS3, GDE1, SSU1, HAA1, YPR099C, PEX22, ACS1, FRT2, TFC3, SRO77, RTG3, TEL1, HOI1, YBL083C, NUP170, PTC3, LSM2, EDS1, REG2, TAX4, SMC3, IRC8,
BET4, YKR104W, YPL276W, YEL076C

Microarray analysis - wt vs TF overexpression (indirect evidence; Madhani 1999, PMID 10535956). Strain S288c. Condition: haploid-invasive growth conditions; Haploid cells grown in YPD rich medium. Genes negatively regulated (217):
YBR099C, YBR138C, MCX1, ISW1, HAB1, PAU24, KTA1, SPS22, YCL023C, KCC4, RER1, RBP95, MSH3, GUD1, YDL218W, STE7, PCL2, HEM25, NUR1, VAM6, YDL057W, PRM7, GPR1, RAD28, PDC2,
TMN2, YDR124W, YDR131C, ATC1, DIN7, YDR278C, PHM6, NSE3, YDR290W, PEP7, XRS2, MUS81, SNX41, SPS1, HXT13, NPR2, CIN8, MCM3, UBC8, YER121W, RPH1, YPS5, SGF73, PUS2, HOP2,
SWC4, YGR022C, KSS1, SPR3, CLB6, TOS2, PEX21, YGR259C, BIO2, WSC4, YHR033W, RRP3, ERP5, UBA4, YCK1, TDA11, STB5, CSS1, YIL168W, ATG32, YIL032C, YIL012W, YAP5, PAU1, JJJ2,
SET4, REC107, BNA2, YJR079W, BUD4, SGM1, AAD10, CBT1, EAP1, YKL202W, SLD2, YKL107W, AAT1, APE1, YKL036C, CCE1, UFD4, OSH6, YKR005C, MIC60, GLG1, ATG10, IRC19, DNM1, NOC3,
IES3, MSL5, YLR125W, DIP2, RKM5, IRC20, SYM1, NDL1, NEJ1, PUT7, YLR317W, VRP1, VPS38, YLR366W, YLR400W, SEC39, LEU3, YLR464W, PRM6, YML003W, MSS1, FAR8, MIH1, SNZ1, MTG1,
MGR3, YMR155W, CVM1, PAH1, ECM5, CTL1, SGS1, CEF1, SKY1, CUS1, BUL1, GLC8, PEX6, DAL82, SKP2, YPT11, MRX6, NRD1, ZWF1, BNI4, SWT21, RIA1, CBK1, YNL150W, YNL140C,
YNL108C, FKH2, BOP3, YNL019C, YNL011C, ATG3, ZNG1, FRE4, YOL163W, YOL160W, SPT20, MED7, MSN1, MSB4, YOL085C, YOL036W, BUB3, STI1, HMS1, RSB1, MSA1, VPS5, TMA46, MDM32, LCB4,
YOR200W, SLY41, COT1, HAP5, ERR1, THI21, YPL113C, MSD1, EEB1, YPL088W, YPL077C, LCL1, LEE1, OAZ1, YFS1, TRM44, CIT3, AGC1, YPR071W, GRS2, SRP54, ASR1, MRD1, YPR123C, MSS18,
TAZ1, NCA2, TPO3, VPS4, CDC24, PRM9, YAR060C, BNA4, NCL1, YBL012C, PDR3, GIP1, SPT7, TRL1, ICS3, APQ13, YJL070C

Microarray analysis - wt vs TF mutant (indirect evidence; Madhani 1999, PMID 10535956). Strain S288c. Condition: haploid-invasive growth conditions; Haploid cells grown in YPD rich medium. Genes positively regulated (174):
VID24, SHE3, YSW1, VHC1, SHG1, HSM3, SNF5, PWP2, RSA4, LRG1, YDL228C, TIM22, RRI1, PRR2, MRPL11, PCL9, DLD2, LDB17, RGT2, CDC53, BRE1, AHK1, SYO1, TSR1, YDL041W,
BSC1, DBP10, GPM2, YDL016C, SLX5, KRS1, VMS1, ALT2, TRM1, PEX7, SAN1, SND1, CCC2, HDA2, BFR2, EAF1, TFC6, ESF1, SHE9, DOT1, YDR491C, IRC4, TPA1, GPP2, DSE1,
PMD1, YER158C, RIM15, GAT1, YFL019C, MRX20, COS12, YGL239C, COG1, HOS2, YGL185C, CEG1, SLD3, PYC1, COG7, YGR018C, ORM1, RSC1, YGR111W, YGR117C, MEP1, YGR122W, VPS62, THI4, TDA10,
CPD1, MTM1, IMA1, YHL042W, CBP2, OTU2, YSC84, IPI1, RTC3, KIC1, YHR130C, YHR145C, MTG2, PHO12, IMA3, SSL2, OM45, STH1, NUP159, RSM25, AIM21, RPR2, DCG1, DAL3, HXT8,
YAK1, AIM23, NCA3, VTC4, CYC1, ECM27, OXP1, SNU114, RPC25, YKL111C, AAN1, BLI1, YKL053W, IXR1, MAK11, VPS51, GAP1, KTR2, TFA2, OAF3, TRZ1, UBP11, LMO1, NSE1, APC9,
SEN2, RRN5, BNA5, CDD1, YLR279W, GUF1, YLR365W, YLR419W, DCK1, DIF1, PHO84, NDI1, TAF13, YOX1, CVM2, SEC59, NAT4, MUB1, MGL2, PRM15, NGL2, SLA2, TDA7, IBD2, YNL028W,
FAP1, GRE2, YGK3, TSR4, RUP1, LAS17, FRT1, KIP2, ISU1, OPY2, ASN1, SUE1, FUN19, ALG3, PET112, YBL077W, AAR2, YBL036C, MCM2, YBR012C, GAL7, QDR3, PRP6, DPB11

Microarray analysis - wt vs TF mutant (indirect evidence; Madhani 1999, PMID 10535956). Strain S288c. Condition: haploid-invasive growth conditions; Haploid cells grown in YPD rich medium. Genes negatively regulated (89):
FRM2, YCR025C, RAD18, YDL187C, YDL114W, YDL071C, FYV1, LYS14, RAD55, YDR274C, ZIP1, PIB1, TSA2, YDR526C, YEL068C, TCA17, MMS21, MIT1, FAA2, KRE29, RGI1, SLX8, RPS26B, RAD4, FAB1,
PES4, VEL1, SAP4, COX18, YGR079W, BRL1, POT1, PKP1, NCE101, FBP26, APS3, SAG1, HIT1, YAE1, JSN1, IPA1, MRP49, BUD2, SPC42, IRS4, DAL80, MRPL20, IRC25, PET309, SRN2,
GID11, HAP1, SEC22, YLR278C, MEC3, SEC72, ATG39, TMA10, IKI3, SEN1, SST2, YLR462W, TAF8, AIM33, DPI35, MLH1, RGM1, DDI2, ALP1, YNL205C, YNL089C, VAC7, FRE7, YOL106W, YOR050C,
ELG1, MKK1, HNT3, MCH5, AMF1, RDR1, ENV7, YPL197C, RLF2, VPS8, YAT1, DSF2, HSP26, ALY2

Microarray analysis - WT vs TF Deletion (indirect evidence; Heise 2010, PMID 20118212). Strain YHUM1694. Condition: Grown in SC medium lacking leucine and histidine with 2% glucose. For each strain two independent colonies were used. Overnight cultures were diluted into 30 ml of fresh SC medium to an OD600 of 0.25 and grown to an OD600 of 1 at 30°C Transcription factor gene deletion. Genes negatively regulated (279):
FLO9, PBY1, CYC8, GRS1, VMA2, MEC1, SLI15, TAF5, HPC2, PCS60, ERT1, ISW1, RIF1, PAF1, KAR4, FUS1, TAF2, RSC6, HCM1, PAT1, TUP1, HO, YDL129W, VAM6, AHK1,
USO1, SIT4, SIR2, NAT1, BSC1, MPS1, SOK1, NSI1, YDR034C-A, KRS1, RAD55, RLI1, YDR124W, MTC5, MKC7, NUM1, SAC3, SEC7, SUP35, SCC2, MSS116, REF2, HEM1, CTA1, CFT1,
SSF2, HIM1, SVF1, SBE2, EAF1, MOR1, MFA1, PRP3, YDR476C, VPS72, VPS3, SPS2, ACA1, FCY21, LDM1, ILV1, DOT6, KAP123, BOI2, SAK1, UBP3, OXA1, PAB1, RPH1, RAD3,
ISC10, GYP8, STE2, FRS2, AIP5, PTR3, HXK2, MTO1, KIP3, IME4, XRN1, YRB30, SUT1, INO80, TAF6, CUE3, MAD1, YBP2, MIG1, RSC1, ART5, VAS1, DAM1, SPT6, ASN2,
CBF2, CCM1, TIF4631, PUS6, ATF2, PBP1, UBR1, TFG1, ADE3, KEL2, YTA7, ARN2, GPA1, MAS2, SSF1, NMD2, TRA1, CRP1, SCH9, SKN7, SUC2, MET18, NUP159, SEC24, GPP1,
NOT3, PRM2, TIM44, DAL81, ACO2, ASG7, FAR1, INO1, URA2, PBS2, YJL118W, GZF3, CCT3, NUP85, YJR124C, IML1, HIR3, STE6, LOS1, HYM1, FAT3, TPK3, APL2, KTI12, TEF4,
SMY1, MUD2, NUP100, AIM26, IXR1, TRK2, YSR3, SRP40, MLP1, TPO1, RSC58, SMC4, GEP5, CFT2, MSL5, CBF5, SAM1, STT4, CDC25, CSR1, SKI2, VIP1, CDC73, MRPL4, PDP3,
TAF8, CTK3, TDA9, FPR3, ORC1, PRM6, KAR5, RCO1, NAM7, NUP53, MMT1, GUA1, RRP5, FUS2, ADG3, RKR1, NIP1, PEX6, PRM1, RAD50, CRS1, SIN4, RAP1, PSY2, MFA2,
THO2, FAR11, DCP2, INP52, POL1, TOP2, PMS1, NIS1, FKH2, ARP5, BOP3, NRM1, ACC1, AGA1, PDR18, ITR2, SPE2, SMC5, ETT1, CKA2, RPL3, TGL5, RGS2, CEX1, LEO1,
ARP8, MTR10, RUD3, RFC1, GCD1, ISW2, SNU66, LDB19, ALA1, MRS6, GPB1, YPL278C, CLN2, SRP68, FAS2, HRR25, PRM3, CDC60, TGS1, PRM4, SEC16, MOT1, RGL1, NOP4, RQC2,
ARP7, TIP41, TIF5, VPS4, PTA1, CCR4, DEP1, CYS3, NUP60, CDC15, YAR068W, YBL113C, YBL081W, ILS1, PIN4, POL12, GPI18, YPK3, ORC2, ARP4, NET1, PCC1, CMI7, YLR154C-H, YLR342W-A,
YNL042W-B, YPL038W-A, YPR108W-A, AAP1

Microarray analysis - WT vs TF Deletion (indirect evidence; Heise 2010, PMID 20118212). Strain YHUM1694. Condition: Grown in SC medium lacking leucine and histidine with 2% glucose. For each strain two independent colonies were used. Overnight cultures were diluted into 30 ml of fresh SC medium to an OD600 of 0.25 and grown to an OD600 of 1 at 30°C Transcription factor gene deletion. Genes positively regulated (416):
YBR090C, SIF2, ALG1, YSA1, TKL2, UBS1, SWD3, PCH2, KTR3, SDH8, CHK1, POF1, YCL021W-A, MRPL32, CTO1, SRD1, RHB1, RIM1, RBK1, YCR090C, SOR2, AIM6, PTP1, DTD1, RRI1,
RDI1, VCX1, HNT1, YFH1, YET3, FAD1, ERP3, TSC13, APC11, ATP16, GCV1, ATG31, PST2, EMC10, YDR061W, PAA1, SHU2, TVP23, GRX3, TVP15, MRX14, COQ4, COX20, YDR262W, ATP5,
CPR5, TIM11, SKP1, HXT7, MRP1, KEI1, ATP17, RGA2, YDR415C, PPM1, MRPL28, PEX29, PHO8, KRE2, RSM28, LPP1, GIN4, GRH1, FPR2, SNA2, QCR7, HPA3, ECM10, WBP1, IRC22,
YER010C, PRE1, HVG1, YER039C-A, ISD11, RSM18, IES5, RAD51, FLO8, TMN3, SHO1, YER134C, FTR1, TMT1, EMP47, FMP32, LAM5, AGX1, CAF16, BST1, GNA1, HSP12, WWM1, YPI1, YFR006W,
IGD1, HIS2, OSW7, IRC6, DUG1, BNA6, KGD4, EMC4, NIF3, EMP24, YIP4, COX13, CUP2, PCL10, MLC1, NBP35, RPT6, ALG13, RPN14, ERG26, ECT1, NMA2, MSB2, VMA7, THG1,
YGR026W, ERV1, IMO32, KSS1, NQM1, SCM4, CLD1, MRPS35, CLC1, TRX2, SMI1, MIC26, SPG1, PUP2, GND2, MTM1, SAY1, CAB4, YHL017W, RPS20, VMA16, COX6, PPE1, TRR2, ERP5,
YHR112C, IGO2, YHR138C, PEX28, SOL3, AIM46, RPI1, RHO3, PRM5, SDP1, FMC1, SEC28, FIS1, YRB2, ARC15, SSM4, DOT5, PRI1, FLO11, DAL4, DAL3, IRC24, GTT1, PEX2, ELO1,
CDC6, ATG36, MNN11, RBH1, ATG27, RFA3, TOH1, SNA3, SFH5, YAK1, RPB4, MRPL49, SYS1, PRE3, AVT1, SPC1, BNA1, MOG1, YJR096W, YUH1, AIM25, YMR1, ILM1, VPS70, MNS1,
HOM6, PGU1, CBT1, ADD66, TPO5, NNR2, VMA5, YNK1, YET1, NFU1, YKL033W-A, GPX1, ARC19, UFD4, CAP1, DID4, MET14, PRY2, KTR2, OMA1, TVP38, SRL3, YLL054C, COF1, POM34,
IRC25, ADE16, COX12, AFB1, NFG1, TRX1, EMA19, NRS1, RPL22A, SPC3, BOS1, ICT1, ERG27, YLR152C, SEC13, CRR1, FRE1, YLR257W, ECI1, HRI1, MRPL15, PEX30, RPL38, YLR326W, ORM2,
MDM30, PSY3, FBP1, RPN13, TDA5, VMA6, COX14, CPR3, SPC2, CAT2, OST6, ADI1, FMS1, UBC7, CCS1, YET2, ARA2, YMR085W, VBA1, ASI1, IMP1, DDR48, SPG5, CLN1, SCJ1,
ERG8, TAF9, HOR7, COX7, CUE1, URA10, PRE5, PFA3, ABH1, RFA2, ZIM17, RFC3, PCL1, HCH1, BOR1, IST1, PDR17, SSU72, YNL208W, NNR1, MIC27, RAS2, TPM1, ASI3, CPR8,
SSK2, PPG1, EGO4, RSM19, MRX15, HOL1, YOL159C-A, ZPS1, RIB4, VPS68, SKM1, NDJ1, PRE6, MIM1, LAG2, MDM12, CSI2, PFA4, YSP3, ERP4, HSP10, CRS5, GLO4, VPS21, TRS33,
GCY1, PFY1, IAH1, MRPL23, ISN1, PUP1, DDP1, GSP2, MGM1, AIM41, NAT5, RBL2, RDL1, YOR296W, DGK1, SFG1, SNX3, GRE1, SAR1, SVS1, RRD2, YPL150W, ATG5, PPT2, YPL113C,
PEX25, MSY1, PNG1, YDC1, SGF11, YFS1, PHO85, RET3, ICL2, ATP20, EAF3, YOP1, TFB4, OPY2, TMH18, RPN7, GLD1, DBF20, PIS1, NAT3, MSS18, NCA2, RHO1, AOS1, HPA2,
AIM2, CDC24, SNC1, LTE1, SYN8, SPO7, FUN14, ERP2, DFP1, SFT2, ALG3, PRX1, SEC17, PRE7, YBL029C-A, RFT1, ECM15, GRX7, GIP1, ZTA1, RFS1, YBR053C, YBR062C, TIP1, BAP2,
ALG14, HSP26, SLM4, TEC1, TOK1, LOG1, MAD2, YAR009C, YAR010C, YLR361C-A, YSF3, YNR075C-A, MIP6, YAL063C-A, YBL039W-A, YDR261C-D

Microarray analysis - TF Over-expression vs WT (indirect evidence; Heise 2010, PMID 20118212). Strain YHUM1701. Condition: Grown in SC medium lacking leucine and histidine with 2% glucose. For each strain two independent colonies were used. Overnight cultures were diluted into 30 ml of fresh SC medium to an OD600 of 0.25 and grown to an OD600 of 1 at 30°C. Transcription factor gene overexpression in Δste12 mutant. Genes positively regulated (53):
PEX32, SEC66, PEX34, MRPL32, RVS161, RTN2, CDC36, PCL2, TSC13, YDR131C, SKP1, RPN9, MFA1, MZM1, BUD25, YER039C-A, ADK2, FAU1, AIM14, VPS73, LCL3, MPC1, YGR016W, PHB1, RPI1,
YIL089W, MNN5, ATP12, LCB3, MNS1, STE3, OAC1, CCE1, YKR070W, AFB1, NFG1, EMA19, SPC3, AHP1, GMC2, YMR099C, TGL3, KRE1, RFA2, RHO2, TPT1, MDM32, SFG1, ENV7, CIP1,
BOL3, SCS22, TCM62

Microarray analysis - wt vs TF mutant (indirect evidence; Heise 2010, PMID 20118212). Strain S288c. Condition: SC medium; mid-log phase. Genes positively regulated (44):
LDH1, VVS1, HSP30, FIG2, PRM7, ENA5, HSP42, RMT2, CYC7, UBC8, PHM8, SPI1, BEM2, HXK1, HOS2, TIP20, TOS8, AGA2, GSC2, YGR035C, FMP48, CTT1, BTN2, SOL4, COS8,
RTC3, ROQ1, CWP1, YJU2, TRM2, AQY2, TMA10, SST2, PGM2, YGP1, HPF1, ATG19, PUT4, NOP53, CUR1, UIP3, YAR066W, FIG1, PRY3

Microarray analysis - TF Over-expression vs WT (indirect evidence; Heise 2010, PMID 20118212). Strain YHUM1701. Condition: Grown in SC medium lacking leucine and histidine with 2% glucose. For each strain two independent colonies were used. Overnight cultures were diluted into 30 ml of fresh SC medium to an OD600 of 0.25 and grown to an OD600 of 1 at 30°C. Transcription factor gene overexpression in Δste12 mutant. Genes negatively regulated (46):
VBA3, PMP1, CDC39, PCL9, MRH1, LYS14, MSS4, IVY1, SRB7, UBA2, SSN2, ADA2, TFB3, HUL5, KAP122, LEU1, RSC1, THI4, LAM1, DNA2, POG1, QDR2, YIL108W, SDS3, BAR1,
GRR1, KDX1, APL2, PRR1, YKL070W, OAF3, NCW2, IRC20, PDR8, AMD1, YPK2, SIN4, YNL058C, GIP3, RRG8, HOB2, PAU7, CHS2, ORC2, MIP6, YBL008W-A

Microarray analysis - WT vs TF Deletion (indirect evidence; Reimand 2010, PMID 20385592). Strain BY4741; S288C; R1158. Condition: Standard YPD conditions Dataset ewxtracted from The Longhorn Array Database (LAD). Transcription factor gene deletion. Genes positively regulated (422):
PAU8, CCZ1, EXO5, SEC66, DTR1, SMP1, KTR3, NGR1, YBR242W, RRT2, RGD1, BIT2, APM3, VAC17, CWH43, YCR018C-A, MAK32, PWP2, TRX3, YCR099C, YCR101C, YPD1, BRE4, CWC2, GLE1,
HEM3, AIR2, PAR32, GLT1, KIN28, NSE4, AHK1, MBP1, NAT1, RTK1, MAF1, YDR015C, YDR034C-A, RSM10, NRG1, RPC11, RTR2, SNF11, FIN1, SAC3, STB3, ATC1, RVB1, CBS2, GCD6,
CRF1, YDR239C, BUD26, RMD5, HEL2, CIA1, YDR269C, YDR274C, GCN2, IPK1, HIM1, YDR340W, MOR1, SIZ1, GPI19, LRS4, ADA2, VPS60, PAC11, EUG1, HAT2, CYC7, RIP1, YEL023C, GEA2,
URA3, GTT3, NUG1, TMA20, SMB1, PHM8, HVG1, GLN3, FCY22, YER066C-A, ARG56, TSC11, SHC1, AST2, YCK3, YER138W-A, RPH1, BRR2, TMT1, YER181C, YER189W, YFL068W, YFL067W, ALR2, EMP47,
YPT32, TPN1, AMS1, PEX14, ROG1, CEG1, MON1, TAF6, NSA1, USE1, NUP145, PYC1, YGL039W, TIM21, KSS1, NOP7, SRB5, YGR111W, YGR117C, YGR122C-A, ENP2, TRS65, TOS2, FOL2, IMA1,
PAU12, YRF1-3, YHL050C, TCD1, YHK8, PAN5, PCL5, PTC7, YHR078W, SAE3, NDT80, ARP1, YCK1, YHR145C, CRP1, MTG2, UTP9, YHR214W-A, YHR219W, YIL067C, FIS1, EFM4, YIL060W, YIL059C, ULP2,
PRI1, DSN1, NUC1, CDC6, MNN5, SET2, PIR5, SFH5, AIM23, LSM1, PRM10, NOP9, MRX12, BNA1, RBH2, URB2, MNN14, FIP1, BAT2, AAD10, YKL222C, FRE2, SRY1, SAC1, LOS1,
FAT3, ASH1, PGM1, RRN3, MTC2, YJU3, DHR2, ANR2, CDC16, MAK11, YKR073C, YKR075C, SOF1, DRS1, SED5, AFB1, NFG1, MNL2, PET309, ICT1, YLR108C, YLR152C, YLR177W, TOS4, ATG26,
UTP13, UCC1, HAP1, MMS22, YLR334C, GAS2, YLR345W, DCR2, VAC14, GAG1, SPP382, MAG2, CNA1, FPR4, PAU4, YRF1-4, YRF1-5, ERO1, MDM1, PRP39, RRN11, VPS71, YML003W, YMR046W-A, YMR052C-A,
STB2, RRB1, SIP5, RPS16A, YMR158C-A, CEP3, DDR48, YMR173W-A, RTP1, GYL1, CIK1, CLN1, DML1, CEF1, SCJ1, ERG8, RRP5, RNA1, HOR7, TRM732, YMR265C, FCP1, DSS1, HAS1, FKS3,
YMR324C, PAU19, YRF1-6, PFS2, PHA2, YNL266W, TEX1, POP1, DUG3, SRP1, IPI3, RIA1, KRE33, NAF1, DCP2, DBP2, PHO23, YNL095C, MKS1, VAC7, YNL018C, PUB1, URK1, BUD17, ZNG1,
MRX15, MVD1, YNR065C, YOL166C, AAD15, PAU20, YOL134C, TRM11, MCH4, PAP2, SKM1, YOL106W, WSC3, NDJ1, HST1, PSK2, SIL1, YOL013W-A, RRP6, SFM1, CRS5, CKB2, WHI2, ETT1, UFE1,
PTC5, RTC5, SPP2, GAC1, DCI1, SPR1, DSC3, PUS7, YTM1, YOR292C, YOR296W, SNU66, FRT1, MSC6, NDD1, ATF1, YRF1-7, CLN2, ALG5, PUS1, RSA1, MIY2, CDC60, SEN54, GCR1,
BTS1, RGL1, SSN3, SWI1, PDH1, YPR002C-A, NTO1, TIF5, PUF2, SEC8, VPS69, NVJ2, ISR1, THI22, YPR123C, CTR1, URN1, YPR196W, RBG1, FUN12, MAK16, ERP2, ADE1, YAR064W, YBL113C,
YBL107W-A, YBL096C, PIN4, NCL1, FUS3, UTP20, QDR3, TEC1, DPB11, UTP18, YHC3, MTR4, YAR009C, YDR034C-C, YDR098C-A, YDR170W-A, YDR210C-C, YDR210W-A, YDR316W-A, YDR365W-B, YDR365W-A, YER138C, YER137C-A, YER159C-A, YGR038C-A,
YAR010C, YGR027W-A, YGR161C-C, YHL009W-B, YIL080W, YJR027W, YJR028W, YJR026W, YLR035C-A, YLR157C-A, YLR227W-A, YLR256W-A, YLR410W-A, YML100W-A, YML040W, YMR045C, YNL284C-A, YNL054W-A, YOL103W-B, YOL103W-A, YOR142W-B, YOR142W-A, YOR192C-A, YOR343W-B, YOR343W-A,
YPL257W-A, YPL257W-B, YPL060C-A, YBL005W-A, YBR012W-A, YBL101W-A, YBR012W-B, YCL020W, YDR261W-A, YFL002W-B, YGR161W-A, YGR161W-B, YHR214C-B, YHR214C-C, YJR029W, YLR410W-B, YML045W-A, YMR046C, YMR050C, YMR051C, YOR192C-B, YPR158W-B

Microarray analysis - WT vs TF Deletion (indirect evidence; Reimand 2010, PMID 20385592). Strain BY4741; S288C; R1158. Condition: Standard YPD conditions Dataset ewxtracted from The Longhorn Array Database (LAD). Transcription factor gene deletion. Genes negatively regulated (238):
PHO5, ALG1, YBR116C, ATG42, YBR144C, AIM4, YBR209W, OM14, BIK1, AGP1, HSP30, RPS14A, FUB1, OST4, SNF3, RPP1B, HNT1, TMA17, RPP1A, YET3, STP4, GPM2, PST1, RPS13, SED1,
CCW22, KGD2, YDR154C, SEC5, SDH4, PMP3, PHM6, ATP5, ATP17, RPB7, PHO8, VPS52, GRX2, EMI2, SPS2, CHO1, ERG28, VTC1, YGL262W, YGL214W, POX1, YGL188C, COX4, ATG1, YGL138C,
RPL1B, RPS2, RPL30, RPS25A, ERG25, YGR064W, CLD1, YGR139W, YGR151C, QCR9, YGR226C, YHL005C, QCR10, RPS27B, COX23, SPL2, ARO9, DSE2, SVP26, PTH1, YIL165C, VPR1, ESL1, RPL16A, POG1,
HOS4, DPH1, AIM19, MMF1, TIR3, FLO11, NRE1, VTH2, YJL215C, RPS14B, RPS22A, QCR8, HSP150, MEF2, YJL015C, CYR1, SYS1, MDE1, VPS55, ANB1, CYC1, TMH11, RPL43B, YJR114W, HXT16,
ACP1, YKL177W, SDH3, YKL123W, SLD2, YJU2, YKL069W, TMA19, GPX1, RPL14A, FMP46, TFA2, FLO10, SDH2, RRT7, ISA1, EMC6, YLR001C, YLR031W, SLS1, YLR140W, RRN5, YLR156W, YLR159W, YLR161W,
YLR184W, UPS1, COQ9, YLR255C, RPS28B, YLR280C, RSO55, ATP14, YLR297W, EXG1, UBC12, CDA1, ATG39, ATG33, GRX8, RPS22B, YLR374C, FBP1, SWC7, RPS29A, COX8, YLR415C, DIF1, YLR444C, YML089C,
SML1, YAP1, SPO20, PEX9, MSS1, RCH1, ARG80, SPG4, ASC1, COX7, ADH2, RPL18B, CAF40, YGP1, YNL146W, YNL143C, YNL092W, TOM7, RPL16B, YNL057W, POR1, COX5A, YNL043C, YNL034W, PET8,
YNR066C, DSE4, YNR068C, HPF1, YOL085C, PHM7, RRT8, RPS15, HTZ1, RPB11, YOR008C-A, TIR4, YOR024W, TOM6, CYT1, YOR072W, YOR082C, RPS28A, ODC2, MCP1, RPL33B, IRC13, HNT3, PNT1, YOR268C,
YOR300W, YOR392W, HSP32, ATP15, ATG41, RPL36B, VMA11, RPL1A, SAR1, PGC1, UIP4, DAP1, PPT2, YPL142C, CQD1, YPL077C, GRX5, YPR012W, RPL43A, YPR044C, NHP6A, YPR202W, LDS1, PAU7, DFP2,
YAR070C, SCS22, BOI1, SKT5, CMC2, STU1, GRX7, ZTA1, FMP23, YRO2, PRY3, YJL064W, ECM19

RNA-seq analysis - WT vs TF Deletion (indirect evidence; PMID 37643155). Strain MEP. Condition: YPD,48h: Cells were grown in YP + 2% glucose (YPD) at 30°C, 200 rpm and mother cells were harvested 48h after estradiol addition (added at 2h post-inoculation). Genes negatively regulated (668):
FLO9, PBY1, YBR096W, VID24, ALG1, TEF2, HSL7, IRA1, SUP45, PEX32, MBA1, PCH2, FTH1, YBP1, PDB1, AAG1, RRT2, ARO4, YBR259W, CHK1, DUG2, SSH1, YBR284W, VBA2, PCA1,
PHO89, MAL33, PAU24, VBA3, CHA1, SPS22, FUS1, NFS1, YCL002C, PGK1, FEN2, ELO2, PHO87, FIG2, YCR101C, PAU3, THI13, YDL242W, SSB1, GDH2, YDL186W, UGA3, RPL41B, NUP84, TRM3,
PMT1, SYO1, MCH1, NPC2, PRM7, BSC1, SNQ2, RPL4B, ENA2, ENA1, RPS13, IPT1, VPS41, ILT1, RLI1, STE5, TRS85, VBA4, SWF1, YDR131C, YCF1, MKC7, HOM2, SCC2, EBS1,
TCP1, CRF1, YDR249C, AKR1, CCC2, PMP3, PMT7, ASP1, YSP2, GPI8, YPS7, TRP4, KEI1, ATO3, EFT2, SXM1, URH1, DIT1, PDR15, STE14, SIP1, CYM1, GPI17, APT2, UTP6,
NHX1, TOM1, RMT2, YDR476C, SLD5, PLM2, SAM2, GNP1, EUG1, SPS1, AGE1, FIT1, DLD3, SIT1, CAN1, TCA17, GLY1, UTR5, SPF1, VMA3, SNU13, URA3, YND1, TIR1, RPN3,
ARB1, HOM3, FCY2, ARG56, RNR1, VTC1, PTP3, ILV1, MET6, SHC1, KAP123, FTR1, BRR2, TMT1, PUG1, ALR2, FET5, YFL040W, ACT1, RPL22B, STE2, PAU5, BLM10, SAD1, GCN20,
MET10, DUG1, ZRT1, BRR6, CSE1, MTO1, VRG4, COG1, SKI8, TPN1, SUA5, YGL159W, GPI10, FLC3, RPL1B, MF(ALPHA)2, NPY1, PYC1, YBP2, YGL039W, SCW11, CWH41, TRP5, KAP122, ERG4,
GSC2, YGR035C, CAX4, ORM1, MUP1, ERG25, VHT1, ENV11, PDC6, UTP22, DRN1, ESP1, VOA1, COG2, PPT1, UTP8, THI4, CYS4, NSR1, YIP1, RNR4, HIP1, TDH3, YPP1, YGR201C,
SLI1, RTA1, GPI1, CRM1, PHO81, MES1, YOR1, BGL2, ERV29, ARN2, PAU13, ARN1, EFM1, VMR1, ECM29, SPO11, YHL012W, PRS3, GPA1, ARG4, RPS27B, MAS2, YHK8, YHR054C, PCL5,
HXT1, TRA1, EPT1, NDT80, ANS1, YHR131C, ECM14, SPL2, ARO9, MTC6, ENO2, CTR2, SVP26, KOG1, PHO12, RPL40A, ATG32, TAO3, POR2, SEC24, DPH1, ICE2, SER33, RNR3, GPP1,
PRM2, SSM4, TIR3, YIL001W, DAL4, GTT1, REE1, OPT1, YJL206C, PHO90, YJL193W, RPS22A, RBH1, INO1, DAS1, YUR1, TIF2, NCA3, UTP10, VTC4, SAG1, YJR015W, RBH2, GEA1, URB2,
ANB1, CCT5, HAM1, ECM27, CPA2, PXP2, STE24, JHD2, YJR124C, NMD5, TTI2, MET5, HOM6, DAN1, FRE2, LOS1, TOR2, STE3, ZRT3, MCD4, OCT1, RRN3, AAT1, DHR2, OSI1,
NUP120, TMA19, TUL1, PUT3, URB1, LAC1, AUR1, UTH1, MRS4, YSR3, TRM2, YKR070W, TRZ1, NUP133, TVP38, FLO10, AYT1, MMP1, JLP1, YLL056C, YCT1, FRE6, YBT1, VPS13, IRC19,
YLL032C, GPI13, PAU17, YEH1, ORC3, THI73, GAT3, PPR1, IZH3, UBR2, YLR030W, SMF3, AFB1, PDC1, YLR046C, FRE8, ERG3, BMT6, PER33, SPC3, XYL2, EMP70, CSF1, ALT1, CHA4,
CDC45, YLR108C, APC2, DIP2, PDC5, TIS11, ACF2, RFX1, SAM1, MSS51, FRE1, CPR6, UTP13, BUR2, ADY4, VPS34, CSC1, YEF3, HAP1, HSP60, RPS28B, PDR8, BOP2, MCM5, CTS1,
GCD7, MET17, ACO1, STT4, CDC25, EST2, REC102, JIP3, MID2, CIS1, NMD4, ELO3, VID22, CTF3, STE23, SFP1, SEI1, UTP21, VIP1, INA1, ECM30, DIF1, HMG2, SST2, RIF2,
GAB1, PAU4, ERO1, PHO84, NUP188, YML096W, YML083C, TDA9, CPR3, NTE1, HUG1, IMD4, PRM6, PRP39, YMD8, AMD1, NSE5, APT1, OST6, PPZ1, YML003W, ANY1, CLU1, SEC59, RCH1,
STV1, FET3, NAM7, ADH3, UTP15, CTF13, SNO1, SNZ1, LAF1, ASC1, STO1, AIM36, RTP1, HSC82, SPG5, TOM40, TRS130, FUS2, BCH1, RPL20A, ZRC1, RKR1, GTO3, MLO1, PET111,
TRM732, DSS1, HAS1, PSE1, NIP1, YMR317W, FET4, EGT2, HXT14, SKP2, RPL18B, ERG24, PRM1, BOR1, LYP1, FOL1, RPA49, ALG9, MER1, SSB2, PSY2, WHI3, CHS1, SRP1, NPR1,
RIA1, AAH1, CPT1, NMA111, DBP2, LEU4, YNL095C, MKT1, RPL9B, YIP3, IDH1, FAP1, NRM1, ALG12, DBP6, AGA1, BIO5, YNR061C, PUL4, YNR064C, DSE4, MAN2, YOL162W, ENB1, FRE7,
PPM2, ARG8, ALR1, YGK3, TRM11, RPL18A, MCH4, SDD3, HMI1, HAL9, IRA2, APM4, ARG1, PSK2, NGL1, TAT2, TIR4, AUS1, ERP4, AKR2, HIR2, ATX2, DIA2, RKI1, RAS1,
RPO31, EFT1, IDH2, SMP3, ATG40, PDR5, TUF1, RET1, KIN4, SEC63, PAC1, VPH1, YPK9, CPA1, MCH5, DGK1, COT1, GNT1, PMT3, ALA1, YOR338W, RPA190, CIN1, VTS1, PDE2,
PRT1, FRE3, FIT2, FIT3, FRE5, FDH1, YOR389W, PAU22, PBI1, MDL2, VIK1, ATG41, YPL229W, NEW1, MMT2, RPL1A, SAR1, RKM1, YIG1, RPL7B, GUP2, MF(ALPHA)1, MRN1, RTC6, RTT10,
SPT14, PRM4, TBF1, NAN1, KAP120, SSE1, MGR2, NOG1, RPS9A, UBP16, PMA2, TRM44, ECM23, VTC3, NCR1, HAT1, RPA135, TIF6, APL4, SMK1, YMC1, SPE3, YPR078C, TEF1, COG4,
CTR1, NOC4, MAY24, MMS1, SKI3, RPC82, SGE1, COX1, AI1, AI2, AI3, AI4, AI5_ALPHA, AI5_BETA, SNR82, SNR86, COB, LDS1, SWD1, PHO11, BNA4, ALG3, SSA3, TOD6, APL3,
HIR1, PDR3, GPI18, FUR4, CDS1, RPL4A, HMT1, FIG1, FMP23, BAP2, TAT1, RDH54, AAC3, KHA1, DPB11, ARG3, ARG2, UTP18, LAS21, BNA3, NUP192, NFT1, YKR104W, YDR169C-A, LYS20,
YAR010C, YGR027W-A, YGR109W-B, YIL082W-A, YIR018C-A, LSO1, YKL068W-A, YLR264C-A, YLR285C-A, DPA10, NME1, MNC1, AAP1, SNR30, SNR4, SNR5, YNCG0032W, RPR1

RNA-seq analysis - WT vs TF Deletion (indirect evidence; PMID 37643155). Strain MEP. Condition: YPD,log: Cells were grown in YP + 2% glucose (YPD) at 30°C, 200 rpm and harvested at log phase as a young control. Genes positively regulated (175):
FES1, GRS1, VMA2, IRA1, PYC2, SHM1, CIT2, CWH43, PPH22, GLT1, DHH1, COP1, NAT1, GPD1, RPN4, YDR061W, ARO1, SEC7, ADR1, YDR274C, YDR341C, EFT2, TOM1, PSP1, DLD3,
AFG1, VAC8, TIR1, SAH1, DOT6, TRP2, MET6, RSP5, PAB1, BRR2, CAF16, MET10, HXK2, CHC1, GCN1, STR3, PMR1, SEC27, OLE1, KAP122, PMA1, PMC1, FMP48, VAS1, ASK10,
SPT6, BTN2, PFK1, BRF1, MES1, BIO2, YHL017W, KSP1, MLP2, YIL108W, MGA2, ROQ1, URA2, TPH3, MET3, RAD26, URA1, TOR2, SPE1, FAS1, YPK1, PHD1, YBT1, BPT1, AFB1,
FRE8, REA1, PDC5, YLR152C, ASP3-3, NOP56, YEF3, CTS1, MET17, URA4, SEN1, FPR4, HMG2, URA5, NUP188, SPT5, STV1, VBA1, PFK2, YHM2, RKR1, RSN1, SEC21, NRD1, TCB2,
YNL018C, ACC1, ARE2, RIB4, MDH2, HRP1, IZH4, IRA2, GPD2, ARG1, IZH2, ECM3, EFT1, ALE1, ALA1, PRT1, ATF1, FAS2, FMP40, TPK2, PPQ1, GLR1, YPL077C, SWI1, SRO7,
HTS1, TKL1, CUR1, MMS1, GDB1, FUN12, ILS1, FUI1, GIP1, TEC1, MIS1, SCP160, YKR104W, YAR009C, YBL005W-B, YDR170W-A, YDR210C-C, YDR316W-B, YDR316W-A, YDR365W-B, YDR365W-A, YER160C, YER138C, YGR038C-B, YJR027W,
YJR026W, YLR157C-B, YLR035C-A, YLR157C-A, YLR227W-B, YLR227W-A, YML039W, YMR045C, YNL284C-B, YOR142W-B, YPR158C-D, SPO24, YPR137C-B, YPR158W-A, YAL037C-A, YBL005W-A, YBR012W-B, YDR210C-D, YDR210W-B, YDR261C-D, YJR029W, YMR046C, YNL054W-B, YOR192C-B, YPR158W-B

RNA-seq analysis - WT vs TF Deletion (indirect evidence; PMID 37643155). Strain MEP. Condition: YPD,48h: Cells were grown in YP + 2% glucose (YPD) at 30°C, 200 rpm and mother cells were harvested 48h after estradiol addition (added at 2h post-inoculation). Genes positively regulated (1026):
SIF2, AIM3, CYC8, TFC1, YBR138C, RPB5, CNS1, SLI15, YSY6, SEC66, SMY2, NTC20, RIM2, TAF5, LDH1, HPC2, ATG12, MCX1, OM14, SWC5, PRP5, YBR242W, SRB6, MTC4, SHG1,
TAE1, MIC12, YPT10, SDH8, RIF1, DPB3, PAF1, MRPL27, BSD2, MRC1, KRR1, FYV5, MIC10, SPB1, LRE1, GRX1, LSB5, STE50, RRP7, AGP1, KCC4, YCL021W-A, BUD3, SAT4, SRD1,
SNT1, MATALPHA2, YCR041W, TAF2, BUD23, TVS1, IMG2, FUB1, HMRA1, HO, SHS1, NOP6, CWC2, NHP2, GLE1, ASF2, ARF1, RBS1, PAR32, UGX2, ENT1, SAS10, RPC53, NOP14, SCM3,
STF1, PCL2, UBP1, TMA17, NSE4, BUG1, SRP14, YDL086W, YDL085C-A, RPL31A, BDF2, PEX19, RAD59, USO1, MBP1, PBP4, LHP1, STP4, SIT4, GPR1, DBP10, ARP2, RTK1, RPT2, MED2,
YRB1, ATG31, NSI1, RAD28, MIX14, VMS1, DET1, DBF4, CDC34, EMC10, AIM7, DOS2, RRP8, SSS1, SLU7, GRX3, TRM1, DPB4, FIN1, TAF12, SWI5, GIR2, ACL4, CWC15, TAF10,
STB3, HSP42, NGG1, UBC1, CSN9, SAS4, PLP1, CAB5, VPS64, SPC19, RAV2, COQ4, MFB1, IVY1, COX20, PEX5, TRS23, YDR248C, YAP6, GLO2, MTH1, ZIP1, RTT103, MHR1, BFR2,
